Pathway figure: Metabolic pathway of GalCer
Paper: Inhibition of Cytokinesis by a Lipid Metabolite, Psychosine. Takayuki Kanazawa, et al. J Cell Biol. 2000 May 15;149(4):943-950. PMC2174564, Figure 1

Caption: Metabolic pathway of GalCer. Characteristics of GLD.
